Organism: Homo sapiens
Source: miRTarBase
Content: experimentally tested microRNA to target interactions; genes are those of the organism named

Weak evidence from HITS-CLIP, PMID 23313552 (2):
KRR1 TFRC

Weak evidence from HITS-CLIP, PMID 23824327 (1):
TASL

Weak evidence from PAR-CLIP, PMID 20371350 (1):
- GREM2 (gremlin 2, DAN family BMP antagonist)

Weak evidence from PAR-CLIP, PMID 23446348 (2):
PDPK1, SCUBE3

Weak evidence from PAR-CLIP, PMID 23592263 (1):
GRIN2D

Weak evidence from PAR-CLIP, PMID 26701625 (1):
ELK4

microRNA: hsa-miR-4670-5p
